Ligand: Prdx2
Organism: Mus musculus
Protein name: Peroxiredoxin-2

Receptors in cell-cell communication lists:
- NONE: listed by Yuzwa 2016